Candidate Homo sapiens genes, from OCR of the figure and alias matching: CGAS, TBK1, IRF3, LAMP1, TNF

Caption: Mechanism of NOX2-mediated pancreatic acinar cell injury: The diagram depicts a pathological cascade in which NOX2-derived ROS impair autophagic flux and promote mitochondrial damage. The resulting cytosolic mtDNA activates the cGAS-STING pathway, thus leading to the production of inflammatory factors. Treatment with the NOX2 inhibitor GSK2795039 alleviates ROS stress, restores autophagosome-lysosome fusion, and blocks the cGAS-STING inflammatory response
Paper: Downregulation of NOX2 Expression Alleviates Severe Acute Pancreatitis by Restoring Autophagy and Inhibiting mtDNA-mediated Activation of the cGAS-STING Signalling Pathway. Qingzhe Meng, et al. Inflammation. 2026 Apr 1;49(1). PMC13171747, F6
Pathway figure: NOX2-mediated pancreatic acinar cell injury: The diagram depicts a pathological cascade in which NOX2-derived ROS impair autophagic flux and promote mitochondrial damage
